alectinib-resistant ALK mutants

Organism: Homo sapiens
Source: Reactome R-HSA-9717316

Alectinib is a second generation tyrosine kinase inhibitor that is approved for use in ALK positive non-small cell lung cancers (NSCLCs). Alectinib is effective against a number of ALK mutants that arise after treatment with crizotinib, however resistance to alectinib has also been reported. This pathway describes ALK mutants that are resistant to inhibition with alectinib (reviewed in Lovly and Pao, 2012; Lin et al, 2017; Della Corte et al, 2018; Hallberg and Palmer, 2016).
References, PMID: 22323827, 29455642, 24060861, 28122866

Parent pathway: Drug resistance of ALK mutants

Steps:

(1) alectinib resistant ALK mutants don't bind alectinib
Failed reaction: it does not take place, and no products form. Normal inputs: alectinib resistant ALK mutants [plasma membrane] + AF802 [cytosol]
The following ALK mutants show resistance to alectinib:
ALK L1122V: Ceccon et al, 2015
ALK I1171N: Toyokawa et al, 2014; Ou et al, 2014; Gainor et al, 2016
ALK I1171S: Gainor et al 2016; Ou et al, 2014; Ou et al, 2016
ALK I1171T: Gainor et al, 2016; Ou et al, 2014; Zdzalik et al, 2014; Katayama et al, 2014
ALK F1174C: Ou et al, 2016
ALK V1180L: Katayama et al, 2014
ALK L1196M: Ceccon et al, 2015 (moderate); Gainor et al, 2016
ALK L1198F: Ceccon et al, 2015
ALK G1202R: Makimoto et al, 2019; Lin et al, 2016; Gainor et al, 2016
ALK S1206C: Ceccon et al, 2015
Where:
  alectinib resistant ALK mutants = any of ALK I1171N dimer, ALK I1171S dimer, ALK I1171T dimer, ALK F1174C dimer, ALK V1180L dimer, ALK L1196M dimer, ALK L1198F dimer, ALK G1202R dimer, ALK S1206C dimer
  ALK I1171N dimer = complex of 2 ALK I1171N
  ALK I1171S dimer = complex of 2 ALK I1171S
  ALK I1171T dimer = complex of 2 ALK I1171T
  ALK F1174C dimer = complex of 2 ALK F1174C
  ALK V1180L dimer = complex of 2 ALK V1180L
  ALK L1196M dimer = complex of 2 ALK L1196M
  ALK L1198F dimer = complex of 2 ALK L1198F
  ALK G1202R dimer = complex of 2 ALK G1202R
  ALK S1206C dimer = complex of 2 ALK S1206C
  AF802 = alectinib [Guide to Pharmacology:7739]
References, PMID: 27130468, 24509625, 31374369, 25393796, 25228534, 27432227, 25421750, 25393798, 26464158

Genes (1): ALK